Organism: Rhizobiales
Source: RegPrecise 3
Regulator type: Transcription factor
Genomes: Rhizobium sp. NGR234 (7 genes); Agrobacterium tumefaciens str. C58 (Cereon) (7 genes); Rhizobium leguminosarum bv. viciae 3841 (7 genes); Rhizobium etli CFN 42 (7 genes)
Most common sites: GTATGAAAATGTTTTCATCA, TTATGAAAAAGTTTTCATGA, TCATGAAAACTTTTTCATAA, TGATGAAAACATTTTCATAC, TAATGAAATTATTTTCACGA, TTGTGAAAATGTTTTCATTG

Regulated gene orthologs, most conserved first:
- rhiL (Putatuve rhamnogalacturonides ABC transporter, substrate-binding protein): 4 of 4 genomes (NGR_b17670, Atu4564, pRL120685, RHE_PF00297)
- rhiX (hypothetical protein): 4 of 4 genomes (NGR_b17680, Atu4562, pRL120686, RHE_PF00296)
- rhiN (Rhamnogalacturonyl hydrolase (EC 3.2.1.172)): 4 of 4 genomes (NGR_b17690, Atu4561, pRL120687, RHE_PF00295)
- pgl (Polygalacturonase (EC 3.2.1.15)): 4 of 4 genomes (NGR_b17700, Atu4560, pRL120688, RHE_PF00294)
- rhiK (Putatuve rhamnogalacturonides ABC transporter, ATP-binding protein): 4 of 4 genomes (NGR_b17710, Atu4559, pRL120689, RHE_PF00293)
- rhiG (Putatuve rhamnogalacturonides ABC transporter, permease component 2): 4 of 4 genomes (NGR_b17720, Atu4558, pRL120690, RHE_PF00292)
- rhiF (Putatuve rhamnogalacturonides ABC transporter, permease component 1): 4 of 4 genomes (NGR_b17730, Atu4557, pRL120691, RHE_PF00291)

Regulog: RhiR - Rhizobiales
Biological process: Rhamnogalacturonides utilization
Effector: Rhamogalacturonate oligosaccharides
Regulator family: LacI
